Pathway: D-glycero-D-manno-heptose 7-phosphate biosynthesis
Organism: Shewanella pealeana (strain ATCC 700345 / ANG-SQ1)

Class: Carbohydrate biosynthesis

Sub-pathway: D-glycero-alpha-D-manno-heptose 7-phosphate and D-glycero-beta-D-manno-heptose 7-phosphate from sedoheptulose 7-phosphate
Step 1 of 1: Phosphoheptose isomerase, gene gmhA (Spea_0250), UniProt A8GZ41, EC 5.3.1.28
  2 D-sedoheptulose 7-phosphate = D-glycero-alpha-D-manno-heptose 7-phosphate + D-glycero-beta-D-manno-heptose 7-phosphate [RHEA:27489]
  Cofactors: Zn(2+)
  Location: Cytoplasm
  Evidence for the pathway: by sequence model
